CUL9: pathway-derived functional interactions
Reactome functional interaction network. Organism: Homo sapiens.

CUL9 is functionally linked, without direction, to [catalysis, inhibition] BIRC5, RPS27A, UBA52, UBB, UBC.
CUL9 is functionally linked, without direction, to [same complex, same reaction, shared input] CCDC8, CUL7, OBSL1.
CUL9 is functionally linked, without direction, to [same complex, same reaction] RBX1.
CUL9 is functionally linked, without direction, to [same complex, shared input] NEDD8, UBE2M.